# rusticyanin
KEGG ortholog K18683
Symbol: rus

[Functional classification]
* KEGG Orthology (KO) > Not Included in Pathway or Brite > Unclassified: metabolism > Energy metabolism

[References]
* Sasaki K et al. Respiratory isozyme, two types of rusticyanin of Acidithiobacillus ferrooxidans. Biosci Biotechnol Biochem 67:1039-47 (2003) PMID:12834281
